Pathway figure: Suggested Ca2+-dependent signaling pathway from amino acid starvation to autophagy
Paper: Withdrawal of Essential Amino Acids Increases Autophagy by a Pathway Involving Ca2+/Calmodulin-dependent Kinase Kinase-β (CaMKK-β). Ghita Ghislat, et al. J Biol Chem. 2012 Nov 9;287(46):38625-38636. PMC3493907, FIGURE 7

Caption: Suggested Ca2+-dependent signaling pathway from amino acid starvation to autophagy. Detection methods/experimental approaches and assays/tools used in this study to monitor the indicated events are shown, respectively, on the left (marked in blue) and on the right (marked in red).
